Organism: Azoarcus olearius

Member: 8-amino-7-oxononanoate synthase, gene bioF (azo1889), UniProt A1K6Q1, EC 2.3.1.47
  6-carboxyhexanoyl-[ACP] + L-alanine + H(+) = (8S)-8-amino-7-oxononanoate + holo-[ACP] + CO2 [RHEA:42288]
  Cofactors: pyridoxal 5'-phosphate
  Evidence for the pathway: by sequence model

Sub-pathway: biotin from 7,8-diaminononanoate
Step 2 of 2: Biotin synthase, gene bioB (azo2817), UniProt A1K9C8, EC 2.8.1.6
  (4R,5S)-dethiobiotin + (sulfur carrier)-SH + 2 reduced [2Fe-2S]-[ferredoxin] + 2 S-adenosyl-L-methionine = (sulfur carrier)-H + biotin + 2 5'-deoxyadenosine + 2 L-methionine + 2 oxidized [2Fe-2S]-[ferredoxin] [RHEA:22060]
  Cofactors: [4Fe-4S] cluster, [2Fe-2S] cluster
  Function: Catalyzes the conversion of dethiobiotin (DTB) to biotin by the insertion of a sulfur atom into dethiobiotin via a radical-based mechanism.
  Evidence for the pathway: by sequence model

Pathway: biotin biosynthesis (cofactor biosynthesis) in Azoarcus olearius.
